Reaction: Dabcyl-KTSAVLQ + SGFRKME-Edans = Dabcyl-KTSAVLQSGFRKME-Edans + H2O
Not balanced or not checked.
Compounds:
- Dabcyl-KTSAVLQ (MNXM1137325; sabiorkM:31687)
- SGFRKME-Edans (MNXM1137380; sabiorkM:31839)
- Dabcyl-KTSAVLQSGFRKME-Edans (MNXM1137381; sabiorkM:31840)
- H2O (WATER; mnx:WATER), H2O, charge 0, SMILES [H]O[H]

The same reaction in each source database:
- SABIO-RK: H2O + Dabcyl-KTSAVLQSGFRKME-Edans = Dabcyl-KTSAVLQ + SGFRKME-Edans

Names: picornain 3C; SARS coronavirus main proteinase
EC numbers: 3.4.22; 3.4.22.28 (picornain 3C); 3.4.22.69 (SARS coronavirus main proteinase)
Source identifiers: SABIO-RK 15673
MetaNetX MNXR195071
